Curated chemical-gene interactions, Comparative Toxicogenomics Database
Organism: Clarias gariepinus

Effects on cell and tissue processes:
- [nonylphenol results in decreased cortisol metabolic process] which results in increased abundance of the compound, in Serum (PMID 21404308)
- [octylphenol results in decreased cortisol metabolic process] which results in increased abundance of the compound, in Serum (PMID 21404308)

Compound: Hydrocortisone (MeSH D006854)
